Organism: Arabidopsis thaliana
Source: ATRM (Arabidopsis Transcriptional Regulatory Map)

Activated targets (4):
- BUM1 (AT1G62360), KNOX/ELK homeobox transcription factor: PMID 16473968
- AS1 (AT2G37630), myb-like HTH transcriptional regulator family protein: PMID 16473968
- ANT (AT4G37750), Integrase-type DNA-binding superfamily protein: PMID 16473968
- REV (AT5G60690), Homeobox-leucine zipper family protein / lipid-binding START domain-containing protein: PMID 12730136

Regulon: LAS regulon
Regulator gene: AT1G55580, GRAS family transcription factor
